MNXR175849: RXN-10852.c

Reaction: thiosulfate + elemental sulfur + sulfate = tetrathionate + H2O
Not balanced or not checked.
Compounds:
- thiosulfate (MNXM1094289; chebi:33542), HO3S2, charge -1, SMILES [H]SS(=O)(=O)[O-]
- elemental sulfur (MNXM2820; chebi:33403)
- sulfate (MNXM58; chebi:16189), O4S, charge -2, SMILES O=S(=O)([O-])[O-]
- tetrathionate (MNXM1781; chebi:15226), O6S4, charge -2, SMILES O=S(=O)([O-])SSS(=O)(=O)[O-]
- H2O (WATER; mnx:WATER), H2O, charge 0, SMILES [H]O[H]

The same reaction in each source database:
- ModelSEED rxn21157 (RXN-10852.c): H2O + Tetrathionate = Sulfate + H+ + H2S2O3 + Elemental-Sulfur
